9,10-Dihydroxyanthracene <=> Anthraquinone + 2 H+
KEGG reaction R07689

## Equation
9,10-Dihydroxyanthracene <=> Anthraquinone + 2 H+

## Compounds
* H+ (C00080, H)
* 9,10-Dihydroxyanthracene (C16206, C14H10O2)
* Anthraquinone (C16207, C14H8O2)

## Substrate-product pairs
* 9,10-Dihydroxyanthracene / Anthraquinone (RC02094)

## Pathways
* Polycyclic aromatic hydrocarbon degradation (map00624)
* Microbial metabolism in diverse environments (map01120)

## Comment
* unclear reaction
